Candidate Homo sapiens genes, from OCR of the figure and alias matching: ANGPT2, INS, THBS1, JAG1, INSR, TEK, GRB7, EGFR, NOTCH1, NOTCH3, NOTCH2, YWHAB, SH2B1, SHC1, POFUT1, MFNG, PSEN2, PTK6, SRC, JAK2, PPP2CA, SNW1

Caption: Enriched pathways and GO functional annotations are: (a) ErbB signaling pathway: p=9.10e-13; Signal transduction p=2.33e-07. (b) Notch signaling pathway p=2.86e-15. Figure legends are same as the ones in .
Paper: INTEGRATIVE NETWORK ANALYSIS TO IDENTIFY ABERRANT PATHWAY NETWORKS IN OVARIAN CANCER. LI CHEN, et al. Pac Symp Biocomput. :31-42. PMC3608394, F6
Pathway figure: Enriched pathways and GO functional annotations are: (a) ErbB signaling pathway: p=9.10e-13; Signal transduction p=2.33e-07
